A lipid-related gene of Macaca mulatta (LIPID MAPS Proteome Database).

KEGG pathways: Glycosylphosphatidylinositol(GPI)-anchor biosynthesis; Metabolic pathways
GO function: GPI-anchor transamidase activity (IEA)
GO process: attachment of GPI anchor to protein (IEA)
GO component: GPI-anchor transamidase complex (IEA)
Domains: Phosphatidylinositol-glycan biosynthesis class S protein

This is PIGS, phosphatidylinositol glycan anchor biosynthesis, class S (Macaca mulatta).